Curated chemical-gene interactions, Comparative Toxicogenomics Database (part 7 of 18)
Organism: Homo sapiens

- C2CD4B, C2orf72, C3orf70, C3orf80, CA10, CABCOCO1, CABLES1, CABP1, CABP5, CABS1, CACNA1D, CACNA2D2, CACNG2, CACNG3, CADM1, CADM2, CALB1, CALCRL, CALHM1, CALML3, CALML5, CAMK1D, CAMKK2, CAND2, CASK, CATSPERT, CBFA2T3, CBLN1, CBLN2, CCDC178, CCDC181, CCDC184, CCDC185, CCDC3, CCDC54, CCDC63, CCK, CCKBR, CCL11, CCL15, CCL21, CCL23, CCNI2, CCNQP1, CD177, CD200R1, CD300LB, CD34, CD68, CD70, CD79B, CDA, CDH18, CDH20, CDH26, CDH9, CDHR1, CDHR3, CDIP1, CDK14, CDKL1, CDO1, CDX2, CEACAM8, CEBPA, CELA3A, CELA3B, CELF6, CELSR1, CELSR2, CENPB, CENPV, CERS4, CES3, CFAP100, CFAP144, CFAP161, CFAP46, CFAP53, CFAP58, CFAP90, CFAP92, CFTR, CGB3, CGB1, CHAT, CHRNA4, CHST8, CHSY3, CIB2, CIMIP2C, CLCN5, CLDN11, CLDN14, CLEC10A, CLEC14A, CLEC3B, CLEC4D, CLEC7A, CLIC6, CLNK, CLSTN2, CMPK2, CNFN, CNGA3, CNIH2, CNIH3, CNKSR2, CNN1, CNNM2, CNNM4, BLOC1S4, CNRIP1, CNTNAP5, COCH, COL19A1, COL1A1, COL25A1, COL26A1, COL4A6, COL5A2, COLEC11, COLGALT2, COMP, CP, CPA5, CPB2, CPEB1, CPEB4, CPLX2, CPLX3, CPNE7, CPNE9, CR1, CRABP1, CREB3L1, CRHR2, CRIP1, CRMP1, CRTAC1, CRX, CSGALNACT1, CSMD3, CSNK1A1L, CSRP3, CST1, CST11, CST4, CST5, CST9L (PMID 27901495)
- CSTF2, CSTL1, CT45A6, CT83, CTAGE15, CTAGE6, CTHRC1, CTPS1, CXCL5, CYB5R2, CYBA, CYP11A1, CYP11B1, CYP1B1, CYP20A1, CYP24A1, CYP26C1, CYP2D6, CYP2U1, CYP4B1, CYP4F11, CYP4F22, CYP4X1, CYSLTR2, DAAM2, DACT1, DACT2, DAW1, DBX2, DCLK2, DDX28, DDX43, DEUP1, DGKG, DGKK, DHRS4L2, DIAPH2, DIO2, DKC1, DKK2, DLC1, DLEC1, DLEU7, DLX1, DLX3, DLX4, DLX6, DMRT1, DMRT3, DMTN, DNAH10, DNAH14, DNAH9, DNALI1, DNASE1L2, DOK6, DPF1, DPP6, DPPA2, DPYS, DRC1, DRC2, DRGX, DSCAML1, DSEL, DTNA, DUSP2, DUSP9, DYDC2, EBF1, EBF2, EBP, EDA, EDNRB, EEF2KMT, EEIG1, EEIG2, EFCAB3, CRACR2A, EFNA2, EGF, EGLN3, EHD3, EID3, EIF4EBP3, ELAVL4, ELL2, ELOA2, ELOVL3, EMD, EMILIN2, EMP3, EMX1, EN2, ENG, ENPP3, ENTPD1, EPB41L1, EPB41L3, EPDR1, EPHA5, EPHA6, EPHA7, EPHB1, EPOR, ERC2, ERCC6L, ERICH5, ERN2, ESPN, ESYT3, ETNPPL, FABP2, FADS2, FAM110A, FAM120C, RTL8B, NIBAN1, FAM162B, FAM163A, FAM170B, FAM174B, FAM180A, FAM181B, FAM184A, FAM186B, CALHM5, FAM3B, FAM43A, FAM43B, SACK1E, FANCB, FANCF, FAR2, FAT2, FAT4, FATE1, FBP1, FBXL14, FBXL16, FBXL21P, FBXO39, FERMT3, FEZF1, FFAR4, FGB, FGF11, FGF20, FGF3, FGF4 (PMID 27901495)
- FGF8, FGF9, FGFR2, FGL2, FHL1, FHL2, FIBIN, FIGLA, FIGNL2, FLT1, FMN2, FMOD, FNDC1, FOLH1, FOXA3, FOXB2, FOXD2, FOXD3, FOXE1, FOXE3, FOXI1, FOXI3, FOXN4, FREM2, FRMPD4, FSHB, FSTL4, FSTL5, FUNDC1, FUOM, FUT4, FXYD6, FZD1, FZD10, FZD8, G0S2, GABRA5, GABRB1, GABRB3, GABRE, GABRR3, GADD45G, GADL1, GALC, GALNT14, GALNT9, GALR2, GALR3, GAP43, GARIN4, GARIN5B, GAS7, GATA5, GBX1, GBX2, GDA, GDF2, GDF6, GDF7, GDNF, GFAP, GFPT2, GFRA1, GFRA3, GGT7, GHSR, GK, GLB1L2, GLDN, GLP1R, GLRX2, GLUD2, GNAS, GNG4, GNL3L, GPATCH1, GPC4, GPC5, GPER1, GPKOW, GPR150, GPR151, GPR25, GPR26, GPR27, GPR35, GPR37, GPR45, GPR52, GPR78, GPR83, GRB14, GREM2, GRIA4, GRID1, GRID2, GRIK2, GRIN3B, GRK1, GRM2, GRM3, GRM8, GRP, GRXCR1, GRXCR2, GSC, GSG1L, GSTM2, GSTM5, GUCA2B, GUCY1A2, GUCY1B1, GUCY2C, GUCY2D, GUCY2F, GZMA, H2AP, H2BC18, HAND1, HAUS7, HBQ1, HCK, HCN4, HEATR5A, HELT, HEMGN, HENMT1, HEPACAM2, HEPN1, HERC5, HES3, HEYL, HGD, HHEX, HHIP, HIVEP3, HLA-DPA1, HLA-DPB1, HLA-F, HLX, HMGCLL1, HMGCS2, HMX2, HMX3, HNRNPH2, HORMAD2, HOXA10, HOXA7, HOXB13, HOXB7 (PMID 27901495)
- HOXB9, HOXC8, HOXD1, HOXD11, HOXD13, HOXD3, HOXD8, HPF1, HPSE2, HRH3, HS3ST3A1, HS3ST3B1, HS3ST4, HS3ST6, HS6ST3, HSPA1A, HSPA2, HSPB3, HSPB6, HTATSF1, HTR1A, HTR1E, HTR2A, HTR3A, HTR6, HTR7, HTRA3, HTRA4, HUNK, HVCN1, ID4, IDH3G, IFITM5, IFNA4, IFNG, IFRD1, IFT70B, IGF2BP1, IGF2BP3, IGFBP1, IGFBP2, IGFBP5, IGFL1, IGFL3, IGSF9B, IHH, IKBKG, IKZF1, IKZF4, IL16, IL19, IL1R2, IL22, IL22RA2, IL3, INSC, INSYN2A, INTS9, IQCF6, IQCJ, IQSEC3, IRAK3, IRGC, IRS2, ISM2, ITGA8, ITGA9, ITGAL, ITGB1BP2, ITGBL1, ITIH1, ITIH5, ITPRIP, IZUMO1R, IZUMO2, JAM2, JAM3, JUN, KAAG1, KATNAL2, KAZALD1, KBTBD12, KBTBD13, KCNA3, KCNA6, KCNA7, KCNB2, KCNC2, KCNC3, KCNC4, KCNH4, KCNH7, KCNIP1, KCNIP2, KCNJ11, KCNJ6, KCNK10, KCNK12, KCNK16, KCNK17, KCNK18, KCNK3, KCNK5, KCNK9, KCNMA1, KCNN2, KCNQ1, KCNQ2, KCNQ3, KCNS2, KCNU1, KCNV1, KCTD14, KDR, KEL, KHDRBS2, KIAA1671, KIF17, KIF21B, KIF26B, KIF3C, KIF5A, KIF5C, KIRREL2, KIT, KL, KLF13, KLRC2, KLRG2, KMT2D, KNDC1, KPLCE, KRT10, KRT12, KRT13, KRT19, KRT20, KRT222, KRT25, KRT31, KRT33A, KRT33B, KRT37, KRT38, KRT77, KRT79, KRT85, KRTAP10-11, KRTAP10-6, KRTAP17-1 (PMID 27901495)
- KRTAP3-2, KRTAP3-3, KRTAP4-1, KRTAP4-2, KRTAP4-3, KRTAP4-5, KRTAP5-11, L1CAM, LALBA, LAMA1, LAMP2, LAPTM5, LBX1, LCE1B, LCE2A, LCE2C, LCE4A, LCE6A, LCN15, LCP2, LDLRAD4, LGALS1, LGALS12, LGALS3BP, LGI3, LGR5, LHCGR, LHFPL3, LIMD1, LIN28A, LIN7A, LINC01599, LINC02694, LINC02875, LMO1, LONRF2, LOX, LOXL1, LRFN2, LRP2, LRRC10B, LRRC2, LRRC25, LRRC3, LRRC31, LRRC36, LRRC3B, LRRC4B, LRRC55, LRRD1, LRRFIP1, LRRIQ4, LRRK1, LTBP2, LTBP3, LTBP4, LURAP1, LY6H, LY6S-AS1, LY96, LYNX1, LYVE1, LYZL4, MAB21L1, MAF, MAFA, MAGEH1, MAGEL2, MAK, MAMDC2, MAOA, MAP1LC3A, MAP4K1, MAP6, MAP7D3, MARCO, MAS1L, MB, MBL2, MBNL1, MBNL3, MC5R, MCAM, MCCD1, MCF2, MCHR2, MCM3AP, MCMDC2, MCOLN2, MCTP2, MED12, MED12L, MEDAG, MEOX1, MESP2, METTL24, MFNG, MGAM, MGAT1, MGAT5B, MICU3, MIR1-1HG, MITF, MIXL1, MLC1, MLNR, MLPH, MMD2, MMP2, MMP3, MOCS3, MORC4, MOS, MPEG1, MPP1, MRGPRX1, MROH2B, MROH5, MRPS18A, MS4A1, MS4A14, MS4A2, MSL3, MSX2, MT1A, MT1G, MTMR1, MTUS1, MUC16, MUC21, MUC6, MX1, MYADM, MYBPC2, MYCBPAP, MYCN, MYH11, MYL10, MYO3A, MYOD1, MYRF, MYRIP, NAALAD2, NACAD, NAIF1, NALF1, NALF2, NANOS2, NANOS3, NCAN (PMID 27901495)
- NCCRP1, NDNF, NECAB1, NEFH, NEK6, NEUROD4, NEUROG1, NEUROG2, NFASC, NFATC1, NFE2L3, NGB, NGEF, NHLH2, NHLRC1, NHS, NID1, NIM1K, NKAIN3, NKAIN4, NKRF, NKX6-1, NLRP10, NLRP14, NMBR, NMS, NODAL, NOG, NOL4, NOTUM, NOVA1, NPB, NPBWR1, NPFFR2, NPHS2, NPM2, NPR3, NPTX1, NPTX2, NPTXR, NR1D1, NRG1, NRG3, NRN1L, NRXN2, NT5C1A, NTF3, NTN3, NTSR2, NXNL2, NXPH1, OCA2, OGT, OIT3, OLFM1, OLIG1, ONECUT2, ONECUT3, OPN4, OR10A2, OR10A3, OR10H1, OR10H5, OR10J1, OR10J3, OR10J5, OR10S1, OR10V1, OR10W1, OR11A1, OR13C8, OR1A1, OR1B1, OR1E2, OR1I1, OR2A4, OR2A7, OR2AE1, OR2B11, OR2C1, OR2H1, OR2H2, OR2M3, OR2W5, OR3A2, OR4A47, OR4C6, OR4D6, OR4E2, OR4K1, OR4M2, OR51Q1, OR52B6, OR52D1, OR52E6, OR52H1, OR52N5, OR56A5, OR56B1, OR5AK2, OR5B12, OR5B17, OR5B2, OR5B21, OR5B3, OR5D13, OR5H1, OR5H2, OR5I1, OR5K1, OR5K2, OR5P2, OR6C3, OR6C6, OR6C65, OR6C68, OR6C74, OR6N2, OR6P1, OR6V1, OR6Y1, OR7G1, OR7G3, OR8K1, OR8S1, OR9A2, OR9Q2, OS9, OSBP2, OTOL1, P2RX3, P2RX6, P2RX7, P3H3, P4HA3, PABPC3, PABPN1L, PACSIN1, PADI2, PANX2, PAPPA, PAQR9, PAX3, PAX4, PAX5, PBOV1, PBX4, PCBP4, PCDH20, PCDH7 (PMID 27901495)
- PCDHAC2, PCDHB1, PCDHB10, PCDHB4, PCDHGB4, PCK1, PCP4L1, PCYT1B, PDE11A, PDE1C, PDE2A, PDE3A, PDE3B, PDE4A, PDE6B, PDE8B, PDGFD, PDHA2, PDK4, PDZRN4, PGAM2, PGBD5, PGR, PHKA1, PHKG1, PHOSPHO1, PHOX2A, PIP, PIP5K1B, PKDCC, PKN3, PLA2G4E, PLA2G5, PLA2G7, PLAAT5, PLAU, PLCB1, PLCXD3, PLCZ1, PLEC, PLPPR4, PLPPR5, PLXNA4, PLXNC1, PLXND1, PM20D1, PNCK, PNMA3, PNPLA5, POLA1, POSTN, POTED, POU3F1, POU3F3, POU4F2, POU5F1, POU5F1B, PPFIA2, PPM1E, PPP1R3A, PPP1R3C, PRDM11, PRDX4, PREX2, PRG4, PRKAG2, PRKCB, PRKCG, PRKD1, PRKG1, PRKG2, PRKX, PRLR, PRMT6, PRMT8, PROCA1, PROK1, PRPS1, PRR23A, PRRG1, PRRX1, PRSS3, PRSS55, PSG1, PSG3, PSG4, PSG5, PSG7, PSG9, PSMB11, PTCH2, PTF1A, PTGER1, PTGER2, PTH2R, PTPRO, PTPRT, PTPRZ1, PURG, PYCR1, PYGO1, PZP, QRFP, RAB6C, RAMP3, RANBP3L, RASAL1, RASD2, RASGRF2, RASL11B, RBM15, RBM20, RBM3, RBMXL3, RBP2, RBP3, RCN3, RCOR2, RD3, RELL2, RFLNA, RFX6, RGL3, RGMA, RGS7BP, RHAG, RHCG, RHOB, RHOU, RIMKLA, RIMS2, RIN2, RIPPLY2, CARMIL2, RNASE1, RNASE8, RNF150, RNF152, RNF157, RNF208, RNF212, ROBO3, RORB, ROS1, RP2, RPL39, RPP25, RPRM, RPRML, RPS4Y1 (PMID 27901495)
- RPS6KA6, RRAGA, RSPH9, RSPO1, RSPO2, RSPO3, RTN1, RUNDC3A, RUNDC3B, S100P, SAMD5, SARM1, SBSPON, SCARA5, SCGB1D1, SCGN, SCIN, SCN10A, SCN3B, SCN4B, SCN8A, SCTR, SCUBE2, SDHA, SEMA3G, SEMA6A, SEMG1, SEPHS2, SEPTIN4, SERPINA10, SEZ6, SFRP4, SGCZ, SH2D1B, SHC2, SHC3, SHH, SHISA3, SHISA9, SHOX2, SHROOM2, SIGLEC12, SIM1, SIM2, SIX2, SIX3, SKAP1, SLC10A4, SLC11A1, SLC12A5, SLC12A7, SLC13A4, SLC15A1, SLC15A2, SLC15A3, SLC15A4, SLC16A12, SLC16A3, SLC16A8, SLC17A8, SLC1A4, SLC1A6, SLC22A2, SLC22A25, SLC22A3, SLC24A2, SLC25A34, SLC25A53, SLC30A10, SLC32A1, SLC34A2, SLC35D3, SLC35F3, SLC37A1, SLC38A3, SLC38A4, SLC38A5, SLC39A4, SLC3A1, SLC46A2, SLC47A1, SLC4A9, SLC51B, SLC6A1, SLC6A15, SLC6A2, SLC6A20, SLC6A4, SLC6A8, SLC9A2, SLC9A3, SLC9A4, SLC9A7, SLC9C1, SLCO4C1, SLIT1, SLITRK2, SLITRK3, SLITRK5, SMG8, SMTNL2, SMURF1, SNAI2, SNAP25, SNED1, SNTB1, SNTG2, SNX12, SNX20, SORCS3, SOSTDC1, SOWAHA, SOWAHD, SOX11, SOX12, SOX30, SOX8, SPACA1, SPATA6, SPINT3, SPNS3, SPOCK2, SPP2, SPRR2D, SPTB, SQLE, SRMS, SRPK3, SRPX2, SSTR1, SSTR2, SSTR4, ST3GAL4, ST6GAL2, ST6GALNAC3, ST6GALNAC5, ST8SIA2, ST8SIA3, ST8SIA4, STAC, STAG2, STARD8, STEAP1, STK32B, STMN4, STON2, STUM, STXBP5L, STYXL2, SULT4A1 (PMID 27901495)
- SVIP, SYCN, SYCP2L, SYN1, SYN2, SYNE2, SYNM, SYPL2, SYT13, SYT14, SYT16, SYT2, SYT9, TBXT, TAAR5, TAB3, TACR3, TAF9B, TAFA4, TAFA5, TAS1R1, TAS2R38, TAS2R40, TAS2R9, TBC1D25, TBX18, TC2N, TCERG1L, TCF21, TCHHL1, TCL1A, TCN1, TECTB, TEDDM1, TESPA1, TFAP2B, TFE3, TFF1, TGFB3, TGM4, THBD, THBS4, THEM5, TIMM8A, TLX2, TM4SF5, TM6SF1, TM6SF2, TMC3, TMEFF2, TMEM115, TMEM132D, TMEM132E, SMIM43, TMEM174, TMEM178A, TMEM179, TMEM220, TMEM229A, TMEM232, TMEM233, TMEM255A, TMEM26, TMEM35A, TMEM74, TMEM91, TMIE, TMPRSS12, TMPRSS2, TMSB15A, TMT1B, TMTC1, TNF, TNFRSF19, TNFRSF1B, TNFSF13B, TNMD, TNNT3, TOB1, TP53BP1, TPRN, TRAF3IP3, TRHR, TRIM15, TRIM2, TRIM36, TRIM40, TRIM42, TRIM67, TRIM71, TRPA1, TRPC3, TRPV2, TSPAN1, TSPAN2, TSPAN32, TSPAN7, TSPY4, TSR1, TSR2, TSSK1B, TSSK6, TUBB2B, TUBB4A, TUSC1, TYMP, TYRO3, UBASH3A, UBE2QL1, UBL4B, UBQLNL, UCHL1, UCP2, UGT2B10, UNC80, USH1C, USP11, USP2, UTF1, VAT1L, VAV3, VAX1, VCAN, VCX2, VCX3A, VCX3B, VENTX, VGLL2, VIPR2, VNN2, VSTM2B, VSX1, VWC2, WDR17, WFDC12, WFIKKN2, WIPI2, CCN4, WNK1, WNK3, WNT8B, WT1, XK, XKR4, XYLT1, ZAR1L, ZBED10P, ZBTB10, ZBTB16, ZBTB41 (PMID 27901495)
- ZC3HAV1L, ZCCHC12, ZFP28, ZG16B, ZIC2, ZIC5, ZKSCAN7, ZNF132, ZNF280B, ZNF280C, ZNF347, ZNF385B, ZNF385D, ZNF404, ZNF439, ZNF471, ZNF485, ZNF492, ZNF583, ZNF605, ZNF608, ZNF611, ZNF665, ZNF804B, ZNF808, ZNF829, ZNF830, ZNF878, ZNF90, ZNRF4, ZP4, ZPBP, ZSCAN18, ZSWIM2, ZXDA, ZYG11A (PMID 27901495)

The compound results in increased methylation of 5' UTR:
- A4GNT, AADACL3, AAMDC, ABCB11, ABCB4, ABCB6, ABCC8, ABHD12B, ABHD2, AOC1, ACAN, ACHE, ACLY, ACOT2, ACOT6, ACOT9, ACSM5, ADAMTS17, ADAMTS8, ADAMTSL3, ADARB1, ADGRA1, ADGRD1, ADGRG4, ADGRL1, ADIPOR1, ADM2, ADRA2A, AEN, AFAP1, AFF3, AGL, AGPAT3, AGT, AHSG, AIFM1, AIFM2, AKAP3, AKAP5, AKAP6, ALDH3A1, ALG12, ALK, ALPK1, ALX4, AMD1, AMER3, AMH, AMIGO3, AMPH, ANAPC16, ANGPTL5, ANKLE1, ANKMY1, ANKRD33B, ANKRD34A, ANKRD45, ANKRD50, ANPEP, ANXA2R, ANXA4, ANXA6, APBB1, APCS, APLN, APOBEC3G, ARC, ARGFX, ARHGAP12, ARHGAP22, ARHGAP24, ARHGDIA, ARHGEF16, ARHGEF26, ARHGEF4, ARID3A, ARMC3, ARMCX2, ARMH1, ARPC1B, ARSG, ART1, ARVCF, ASB2, ASCL1, ASCL3, ASGR2, ASH1L, ASIC4, ASPHD2, ASPRV1, ASRGL1, ASS1, ASTN1, ASXL3, ATAD3A, ATF7, ATP10B, ATP12A, ATP6V0A1, ATP8B3, ATRNL1, AXDND1, AZIN2, B3GALT5, B3GNT4, B4GALNT1, B9D2, BANK1, BANP, BAZ2B, BCL2L11, BDH1, BDKRB1, BEND4, BEX5, BGN, BLK, BMP4, BMP8B, BNIP5, BRDT, BABAM2, BRINP2, BTBD7, BTG3, BTNL3, C10orf53, C10orf55, C10orf71, C12orf42, C12orf60, C1orf146, C1orf74, C1orf94, C1QTNF7, C1QTNF9, C2CD4C, C2orf15, C3orf18, C4BPA, C4BPB, C5AR2, C5orf24, C5orf63, C7orf57, C9orf152, CA1, CA8, CABCOCO1 (PMID 27901495)
- CABYR, CACNA1E, CACNA1H, CACNA2D1, CADM1, CADM2, CADPS2, CALCA, CALCB, CALD1, CALHM2, CAMK1G, CAMK2B, CAMKK1, CAMKV, CAPN13, CARD14, CARNS1, CATSPERB, CBLN1, CBS, CBX5, CCDC102A, CCDC116, CCDC127, CCDC160, CCDC181, CCDC185, CCDC63, CCDC70, CCDC78, CCDC83, CCNA1, CCNQ, CCSER1, CCSER2, CD101, CD1D, CD22, CD300LF, CD34, CD36, CD3E, CD4, CD86, CD96, CDC42EP2, CDCA4, CDH16, CDH17, CDH23, CDK5R1, CDKL2, CEACAM1, CEBPE, CELF2, CELF3, CEMIP, CENPBD1P, CENPL, CEP112, CEP295, CEP63, CERS3, CERS4, CETN2, CETP, CFAP221, CFAP70, CFAP91, CGB5, CHPF2, CHRM3, CHST2, CHST3, CHST4, CIMIP1, CIMIP2B, CIMIP4, CLCC1, CLCN5, CLEC1A, CLEC5A, CLIP4, CLLU1, CLUH, CLVS2, CMBL, CMTM3, CNGA1, CNGA3, CNIH2, CNR1, CNR2, COL11A2, COL18A1, COL21A1, COL23A1, COL6A2, COL6A3, COLGALT2, CORO2A, COXFA4L2, CPEB1, CPED1, CPLX1, CPM, CPXM1, CRABP2, CRCT1, CRIP1, CRISP3, CRNN, CRYBB2, CSNK1G2, CSNK2A1, CSRNP2, CST2, CST9, CT55, CTDSPL2, CTHRC1, CTNND2, CTRL, CTSF, CTTNBP2NL, CTXN2, CUL4A, CXCL6, CXorf58, CYB5R3, CYP24A1, CYP27A1, CYP27B1, CYP2A7, CYP2E1, CYP2F1, DACH1, DACH2, DACT1, DALRD3, DAPK1, DCAF16, DCHS1, DCHS2, DCLK1, DCTN1, DDIT4L, DDX25, INTS6L (PMID 27901495)
- DDX60, DEFA4, DELEC1, DERL3, DGKG, DGLUCY, DHRS4L2, DHX38, DHX58, DHX9, DIAPH2, DIDO1, DISP1, DKK4, DLG4, DLX5, DNAH1, DNAH12, DNAH14, DNAJC6, DNALI1, DNASE1L1, DOCK11, DOP1B, DPP3, DPYSL3, DRC1, DRC9, CTDNEP1, DUS1L, DUS2, DYDC1, EBF3, EBP, ECEL1, EDAR, EDN3, EEF1A2, EGR2, EIF1AX, EIF1AY, EIF4E3, ELF2, ELFN2, ELMOD1, ELN, ELOVL2, ELSPBP1, EMD, EMP1, ADGRE3, ENHO, ENO1, ENPP5, EPB41L1, EPB41L3, EPB41L5, EPHA8, EPHX1, ERBB4, ERC1, ERICH6B, ESD, ESR2, ESX1, ETV1, EVI2A, EXD3, EXOC3, FAAP20, FABP2, FABP7, FADS2, PHETA2, FAM110B, FAM111A, FAM114A1, FAM120B, FAM120C, FAM124B, FAM133A, ALKAL2, FAM153A, FAM174B, TOGARAM2, GASK1A, FAM20B, FAM227A, FAM229B, FAM237A, FAM3D, FAM9A, FANCF, FAR2, FBLN7, FBN1, FBXL4, FBXL7, FBXO30, FBXO39, FERMT3, FEZF2, FGF23, FGFR1, FGFR3, FGG, FGGY, FHAD1, FIGNL1, FKRP, FLG, FLT3, FLYWCH2, FMN2, FMO1, FMO2, FNDC11, FOXB1, FOXJ1, FPR2, FREM1, FRMD4A, FRMPD2B, FRYL, FRZB, FSD2, FUNDC2, FUT4, FXYD7, FZD10, G0S2, G3BP1, G3BP2, GABPB1, GABRA4, GABRA5, GABRB2, GABRB3, GAL3ST1, GARIN5B, GATA3, GATA5, GBP6, GCM1, GCNT7, GFRA1, GID8, GIMAP4, GJA4, GJB2 (PMID 27901495)
- GJB7, GJC2, GLB1L3, GLCE, GLIS3, GLRA2, GLYAT, GLYATL3, GML, GOLT1A, GP2, GPANK1, GPC4, GPC5, GPD1, GPM6A, GPR132, GPR155, GPR176, GPR4, ADGRV1, GPRC5B, GPRIN1, GPRIN2, GPX3, GRIA4, GRIN1, GRIN3A, GRINA, GRM5, GSPT2, GSTA3, GSTA4, GSTA5, GSTM2, GSTT1, GSX1, GTF2E2, GTF2H1, GTF2I, GUCA1A, GUCY1A1, GUCY1A2, H1-7, H6PD, HAO2, HAPLN1, HDAC8, HDC, HDLBP, HECW2, HELZ2, HEPACAM, HEPH, HES3, HHLA2, HIC2, HIF3A, HK3, ZNF875, HLA-B, HLF, HMGN5, HNF1B, HNRNPCL1, HNRNPF, HNRNPH3, HNRNPL, HOXC8, HOXD8, HPCA, HPGDS, HPRT1, HR, HRNR, HS3ST4, HS6ST3, HSD11B1, HSD3B2, HSDL1, HSF4, HSPA1L, HTATSF1, HTR1E, HTR1F, HTR4, HTR5A, HTR6, HYAL1, HYAL2, HYCC2, HYDIN, HYKK, HYLS1, ICA1, ICAM2, IDH3G, IFI27, IFI6, IFRD1, IFT140, IFTAP, IGF2BP3, IGFBP5, IGFBPL1, IGFLR1, IGFN1, IGSF21, IL15, IL1RN, IL36B, IL4, ILF3, INHBA, INS-IGF2, INSYN2A, IQCN, IRAG2, IRAK4, IRF4, IRF7, IRGM, ITGA4, ITGAL, ITGB1, ITPKB, JAK1, JRKL, KANK2, KATNAL2, KAZALD1, KBTBD2, KCNA1, KCNA6, KCNC2, KCNE1, KCNG1, KCNH5, KCNJ16, KCNJ8, KCNK13, KCNK9, KCNS1, KCNS2, KCNV1, KCTD16, KDM4B, KIAA1549L, KIF12, KIF17 (PMID 27901495)
- KIF19, KIF27, KIF2B, KIF4A, KIFC3, KISS1R, KIT, KLF15, KLHDC8A, KLHL25, KLK5, KLK6, KLK7, KPRP, KY, L1TD1, LAMA1, LAMA2, LAMA4, LARGE1, LARGE2, CERS2, LBHD1, LCE1C, LCE1D, LCE1E, LCE2A, LCE2B, LCE2D, LCE3E, LCE5A, LCE6A, LDHC, LEF1, LEKR1, LELP1, LEUTX, LGALS14, LGALS3, LHFPL4, LHX9, LILRA2, LIMD2, LIMS1, LINC02914, LINC03122, LINGO2, LINGO4, LLPH, LMO2, LMOD3, LMX1A, LNPEP, LONRF2, LORICRIN, LOXL1, LPAR1, LPAR3, LPP, LRP1B, LRRC15, LRRC20, LRRC23, LRRC24, LRRC27, LRRIQ1, LRRK1, LSAMP, LTA, LTB4R, LY6H, LYL1, LYST, LZTS1, MACC1, MACF1, MACIR, MACROD2, MAFF, MAFG, MAG, MAGEE2, MAL, MALL, MAN1A2, MAP1A, MAP1LC3A, MAP3K14, MAP4, MAPK4, MARCHF3, MARCHF4, MARCHF8, MATR3, MBNL3, MBTD1, MC2R, MC3R, MCHR2, MCM10, MCOLN3, MDGA2, ME3, MED12, MEIOB, METTL15, MFAP2, MFAP3L, MFSD6L, MGAM, MGST1, MIER1, MINDY1, MKKS, MKX, MLKL, MLLT11, MMAA, MMP12, MMP25, MN1, MOGAT1, MPP7, MRAP, MRGPRX3, MRGPRX4, MS4A1, MS4A6A, MSL3, MSMO1, MSN, MT3, MTCL3, MTMR7, MTTP, MTUS1, MUC7, PWWP3B, MYADM, MYCBPAP, MYH11, MYH7, MYL4, MYL6B, MYLK4, MYO1A, MYO1C, MYO3A, MYOCD, MYOM1 (PMID 27901495)
- MZF1, NAALAD2, NAPSA, NAT16, NAT2, NAV2, NCAM2, NCAN, NCAPD2, NCKAP5L, NCOA7, NDNF, NDP, NDUFS2, NEFH, NEFL, NEFM, NEK6, NELL1, NEUROG1, NEUROG2, NEUROG3, NIM1K, NINL, NKAIN2, NKX3-2, NLRC5, NLRP14, NLRP3, NME1, NME9, NMNAT1, NOD1, NOS3, NOVA1, NPM2, NPR3, NPRL3, NPTX1, NPTX2, NPY, NPY1R, NR1H3, NR1H4, NR1I2, NR2C2, NR5A1, NRCAM, NRG1, NRIP1, NRIP3, NRTN, NRXN2, NSUN7, NTRK3, NTSR1, NUAK1, NUCB2, NUP62, OCRL, OLFM3, OLFML2B, OLIG2, OMA1, OPN5, OPRK1, OR9Q1, OSBPL8, OSGIN1, OSGIN2, OTOP2, OTP, OTUD5, OXGR1, P2RX7, P2RY12, PABPC4L, PADI1, PAG1, PAQR8, PARN, PARP3, PAX7, PC, PCDH17, PCDH20, PCSK2, PDC, PDE1C, PDE4A, PDE6C, PDE6H, PDGFD, PDGFRB, PDK3, PDLIM4, PDZD11, PDZRN4, PEAK1, PEAR1, PEG3, PENK, PER1, PFKM, CPQ, PGLYRP4, PHGR1, PHKA1, PHRF1, PHTF2, PID1, PIGQ, PIK3C2G, PIK3R6, PILRB, PIN4, PIP5K1A, PIPOX, PIR, PISD, PITX3, PJA1, PKIA, PLA2G2A, PLAC9, PLCD4, PLCE1, PLEKHA8P1, PLEKHD1, PLEKHG2, PLEKHG7, PLIN2, PLP2, PLPP2, PLPPR3, PLXNA3, PM20D1, PMP22, PNMT, POMC, POMT1, POPDC1, POTEC, POU2AF2, POU2F2, POU3F2, POU3F4, POU4F1, POU5F1B, PPFIBP1 (PMID 27901495)
- PPFIBP2, PPM1A, PPM1E, PPP1R14A, PPP1R9A, PPP2R2D, PPP2R3A, NPY4R, PRAME, PRAMEF1, PRAMEF11, PRAMEF4, PRDM11, PRDM14, PRDM6, PRDX1, PRG4, PRND, PROCA1, PROK2, PROM1, PRR30, PRR35, PRR4, PRRG2, PRSS35, PRSS58, PSD2, PSG11, PSMF1, PSTPIP1, PTGFR, PTH1R, PTP4A2, PTP4A3, PTRH2, PVALB, PWWP3A, PYHIN1, QSER1, QTMAN, RAB27B, RAB37, RAB39A, RAB3B, RAB3C, RAB3D, RAB42, RAB6C, RAB6D, RAB9A, RAD50, RAD52, RAP2C, RASAL1, RASGRP2, RASGRP3, RASL10A, RASL12, RBM10, RBM3, RBM46, RBP3, RBSN, RCN3, RDX, REG3G, REG4, REM1, RET, RETNLB, RFTN1, RFX6, RFX8, RGMB, RGS17, RGS6, RGS7, RHBDF2, RHOA, RHOH, RHOJ, RIBC2, RIMS2, RIPPLY3, RIT2, RNASE7, RNF113A, RNF175, RNF216, RNF217, RNF220, RNPEPL1, ROBO3, ROPN1B, ROS1, RP1, RPGR, RPL36A, RPL39L, RPP38, RPTN, RRAD, RSPH10B, RSPO2, RTEL1, RTL6, RTL8A, RXRG, S100A3, S100A4, S100A7, S100A7A, S100A8, S100B, S1PR5, SACS, SALL2, SAMD11, SAMD14, SAMD3, SATB2, SCAMP5, SCARF2, SCIN, SCN11A, SCN2A, SCN8A, SCNN1B, SCNN1G, SEC31B, SELENBP1, SELENOV, SEMA4D, SEMA4G, SERPINA3, SERPINA6, SERPINB9, SERPIND1, SERPINE2, SERTAD4, SF3A2, SF3B3, SFMBT2, SFRP4, SFRP5, SFTA3, SFTPA1, SFTPA2, SGK2 (PMID 27901495)
- SGMS2, SH2B3, SH2D5, SH3BGRL, SHD, SHISA9, SHISAL2B, SHLD1, SIGIRR, SLAMF1, SLC10A3, SLC10A4, SLC10A6, SLC12A5, SLC13A3, SLC13A4, SLC14A1, SLC16A5, SLC17A1, SLC17A3, SLC18A1, SLC18A2, SLC18A3, SLC19A1, SLC19A3, SLC22A16, SLC22A17, SLC22A24, SLC22A9, SLC25A18, SLC26A11, SLC26A4, SLC26A5, SLC27A6, SLC28A1, SLC35A3, SLC35E2A, SLC35F1, SLC36A3, SLC38A3, SLC38A4, SLC39A1, SLC41A1, SLC43A2, SLC43A3, SLC4A2, SLC4A8, SLC5A12, SLC5A6, SLC5A7, SLC66A1LP, SLC67A1-AS, SLC6A17, SLC6A3, SLC6A4, SLC6A6, SLC6A7, SLC6A8, SLC7A1, SLC8A2, SLC9A3, SLC9B1, SLF1, SLFNL1, SLIT1, SLIT2, SLIT3, SLITRK5, SLN, SMAD2, SMCR8, SMIM11, SMOC2, SMOX, SNCB, SNPH, SNRPB2, SNTB1, SNX32, SOD3, SP140, SP5, SPAG17, SPDYE4, SPIB, SPIN4, SPMIP3, SPOCD1, SPOCK1, SPRR1A, SPRR2A, SPRR2B, SPRR2F, SPRR3, SPRR4, SPRY4, SPSB4, SPTBN4, SRC, SRPK3, SRR, SRSF12, SSTR1, SSTR2, ST3GAL2, ST3GAL3, ST6GALNAC1, ST8SIA1, ST8SIA2, STAG1, STAP1, STEAP1B, STEAP3, STK32A, STK40, STRADA, STXBP5L, SULT1B1, SUOX, SYCE3, SYNE1, SYNE2, SYNPO, SYNPR, SYPL2, SYT1, SYT2, SYT4, SYTL3, SYTL5, TBXT, TAC3, TAFA3, TAFAZZIN, TAGAP, TAOK2, TAS2R13, TBATA, TBC1D1, TBC1D5, TBC1D8B, TBCCD1, TBL1X, TBPL1, TBXA2R, TC2N, TCEAL1, TCEAL4, TCEAL9, TCL1A (PMID 27901495)
- TDRD10, TDRD7, TENT4A, TESPA1, TET2, TEX101, TEX13B, TEX19, TFAP2E, TFDP1, TFPI, THBS2, THEMIS, THSD7A, THY1, TIFAB, TIMM9, TJP2, TLE6, TLK1, TM4SF18, TM6SF1, TMCC1, TMCO4, TMEFF2, TMEM100, TMEM121, TMEM130, TMEM164, TMEM176B, TMEM200B, TMEM215, TMEM217, TMEM229B, TMEM230, TMEM235, TMEM47, TMEM63C, TMLHE, TMOD2, TMOD4, TMPRSS7, TMSB15A, TNC, TNFAIP2, TNFRSF8, TP53AIP1, TP53BP1, TPCN1, TPD52L3, TPST1, TRAF3IP3, TRAF6, TRAPPC5, TRIB3, TRIM22, TRIM31, TRIM50, TRIM56, TRIM60, TRIM71, TRMT2B, TRMT9B, TRO, TRPC6, TRPV5, TSGA10, TSPAN6, TTBK1, TTC23, TTLL10, TTLL9, TTPAL, TUBA1A, TUBGCP2, TXNRD1, TYMP, UBB, UBE2A, UBE2QL1, UGDH, UGT8, UNC45B, UNC5C, UNC79, UNKL, USP37, USP44, USP50, VASN, VBP1, VCAN, VCX3A, VDAC1, VGF, VGLL1, VIM, VSNL1, VWC2, VWCE, VWF, WASF2, WASF3, WBP1L, WDR17, WDR37, WEE2, WFDC3, WFDC9, WHRN, WIF1, CCN4, WNK3, WNT3, WNT5B, WNT9B, WWTR1, XAF1, XK, XKR9, XPOT, ZBBX, ZBTB16, ZBTB33, ZBTB39, ZBTB49, ZBTB7A, ZC3H12D, ZCWPW1, ZDHHC15, ZDHHC22, ZDHHC9, ZFP82, ZFX, ZKSCAN7, ZMYND11, ZMYND12, ZNF114, ZNF154, ZNF169, ZNF217, ZNF280A, ZNF30, ZNF302, ZNF334, ZNF345, ZNF347, ZNF354A, ZNF418, ZNF426 (PMID 27901495)
- ZNF471, ZNF492, ZNF501, ZNF510, ZNF521, ZNF528, ZNF569, ZNF570, ZNF575, ZNF607, ZNF660, ZNF662, ZNF665, ZNF667, ZNF674, ZNF677, ZNF701, ZNF714, ZNF721, ZNF787, ZNF793, ZNF81, ZNF813, ZNF837, ZNF853, ZNF883, ZSCAN1, ZSCAN2, ZSCAN26 (PMID 27901495)

The compound results in increased methylation of 3' UTR:
- AADACL4, AASS, ABCB9, ABCC1, ABCG4, ABLIM3, ACADS, ACOX1, ACSF2, ACSF3, ACSS1, ACTA1, ACTC1, ACTG1, ACVR1B, ADAM29, ADAMTS16, ADAMTS17, ADAMTS4, ADAMTSL3, ADAMTSL4, ADARB1, ADARB2, ADCK2, ADCY1, ADGRE5, ADGRG2, ADGRG5, ADM, ADPRS, ADRA1B, ADRA1D, ADTRP, AEBP1, AFAP1L2, AFF4, AGPS, AGT, AGXT2, AHDC1, AIFM3, AIMP1, AKAP11, AKAP6, ALDH2, ALKBH6, ALOX5, ALOXE3, ALPK3, ALS2, ALX3, AMDHD1, AMIGO1, AMOT, ANGPT1, ANGPT4, ANKRD13C-DT, ANKRD33, ANO2, ANPEP, AP1G1, AP1M2, AP2A2, APCDD1, APCS, APOA1, APOA5, APOBEC3D, APOBEC3F, APOBEC3H, APOL5, ARHGAP27, ARHGAP35, ARHGAP42, ARHGDIA, ARHGDIB, ARHGEF1, ARHGEF10, ARHGEF15, ARHGEF33, ARHGEF38, ARHGEF9, ARID3A, ARID4A, ARK2C, ARL16, ARMC3, ARMS2, ARNT2, ARRDC5, ARSD, ASCL2, ASIC2, ASTN1, ATAD3C, ATE1, ATF4, ATG2B, ATP11AUN, ATP2A3, ATP5F1D, ATP5F1E, ATP5MC1, ATP6V1B1, ATP7B, ATP8B4, ATRAID, B3GALT1, B3GNT3, B3GNT9, B4GALNT4, BAIAP2, BANK1, BARHL1, BARX2, BAX, BCAS1, BCL2L11, BEST1, BHMT2, BICC1, BIRC5, BMP15, BMP8B, BNC1, BORCS6, BPIFB2, BRINP2, BRSK2, BSND, BST2, BTBD7, BTC, BTD, BTG1, BTLA, C10orf53, LYLDT1, IL40, C1orf210, C1QB, C1QL2, C1QTNF9, C22orf15, C2CD4B, C3orf62, C3orf80, C6, C6orf132, C7 (PMID 27901495)
- C8A, C9, CABP5, CACFD1, CACHD1, CACNB1, CALCB, CAMK1D, CAPN11, CAPN6, CAPN8, CAPSL, CARD18, CARMIL1, CASP1, CASP10, CASR, CBFA2T3, CBX4, CC2D2B, CCBE1, CCDC13, CCDC30, CCDC63, CCDC88C, CCL4, CCL5, CCM2L, CCND2, CCND3, CCNI2, CCRL2, CCT6A, CD151, CD1D, CD22, CD2BP2, CD300E, CD300LF, CD37, CD40, CD52, CD86, CD8B, CDA, CDC20B, CDC42BPA, CDC42BPG, CDC42EP1, CDC6, CDH1, CDH18, CDH24, CDH6, CDK12, CDKN1A, CDR2L, CDT1, CEACAM1, CEACAM3, CEACAM4, CEACAM6, CEACAM8, CEBPE, CELF2, CEMIP, CEP170B, CERS3, CERS5, CES2, CETP, CFAP107, CFAP161, CFAP69, CHCHD1, CHCHD7, CHDH, CHGB, CHMP4C, CHP2, CHRD, CHRNA2, CHST2, CHST4, CIAPIN1, CKM, CLDN2, CLEC10A, CLEC11A, CLEC1A, CLEC2A, CLEC2D, CLEC3A, CLEC4D, CLEC5A, CLLU1-AS1, CLRN3, CLVS2, CLXN, CMIP, CMPK2, CMTM4, CMTM5, CMTM6, CNGA1, CNR2, CNTN5, COL2A1, COL4A1, COLCA1, COMMD3, COMT, CORIN, COX19, COXFA4L2, CPA3, CPTP, CPXM1, CPXM2, CRABP1, CRCT1, CREBBP, CREG2, CRP, CRY2, CRYAA, CSF2RB, CSNK1D, CST1, CST9L, CTAGE1, CTC1, CTCFL, CTSE, CTSF, CTTN, CTXN2, CX3CL1, CXADR, CXCL10, CXCL3, CXCL5, CXCL8, CXCL9, CXCR4, CYB561D2, CYB5D1, CYP11B1, CYP1B1, CYP24A1 (PMID 27901495)
- CYP2A13, CYP2B6, CYP3A43, CYP3A7, CYP4A11, CYP4F22, CYTH4, DAPP1, DCAF4L2, DDAH1, DEF6, DENND1C, DGKA, DHODH, DISC1, DKK3, DLGAP1, DLL1, DLX3, DMBT1, DMBX1, DMP1, DNAH17, DNAH2, DNAJB6, DNAJC27, DNAJC5B, DNMT3A, DNTT, DOCK2, DPF3, DPM2, DRC11, DSP, DUOX2, DUSP21, DYNLT5, DYRK1B, EBF4, ECE1, ECE2, EEF1D, EEF2K, EFHD2, EFNA5, EFNB2, EFNB3, EGR4, EIF1, EIF4G1, ELAC1, ELOVL6, ELOVL7, EMC6, EME1, EML3, ENAM, ENC1, ENGASE, ENPP7, ENTHD1, EPHX1, EPN3, EPO, EPPIN, EPS8, ERG, ERP29, ESCO1, ESPN, ESX1, ETHE1, EVA1B, EVPL, EYA1, FAAP100, FADS6, FAHD1, FAIM2, FAM110B, FAM110D, NIBAN1, FAM131A, FAM131B, ALKAL1, FAM153CP, FAM157A, FAM167B, FAM169BP, FAM218A, CALHM4, FAM43A, TENT5A, DIPK1C, FAM86C1P, FAP, FASTK, FAT3, FAXC, FBLN2, FBXL14, FBXL16, FBXO17, FBXO2, FBXO32, FBXO39, FBXO41, FBXO47, FCHO1, FCN3, FCRL2, FDX1, FGF11, FGF5, FHDC1, FIBP, FILIP1, FLG2, FLI1, FMO1, FMO2, FNBP1L, FNBP4, FNDC3B, FNDC4, FNDC7, FOLR1, FOSB, FOSL1, FOXA3, FOXD2, FOXF2, FOXJ3, FOXP1, FOXP2, FUT5, GABRB1, GABRR1, GABRR2, GADD45B, GAL3ST2, GALNS, GALNT13, GALNT6, GALNTL5, GALNTL6, GALR2, GARIN6, GBP5, GBP6 (PMID 27901495)
- GCC2, GCOM1, GDF6, GDI1, GEM, GFAP, GFER, GFRA1, GFRA3, GIMAP4, GIMAP5, GINS4, GIP, GJA4, GJA8, GLIS1, GLUD2, GLYAT, GNGT2, GOLGA6D, GP1BB, GPBAR1, GPC1, GPC4, GPD1, GPLD1, GPR158, GPR161, GPR17, GPR176, GPR4, GPR83, GRB7, GRHL2, GRIA1, GRIN1, GRM2, GRM3, GRM4, GSTO2, GTF2H4, GTSF1, GUCA1A, GUCY2C, GUCY2F, GYS1, GZMA, HABP2, HAPLN2, HBEGF, HBQ1, HBZ, HCFC1, HCP5, HCRT, HEPACAM2, HEPH, HEPHL1, HES5, HIVEP3, HJURP, HJV, HK3, HLA-B, HLA-DMA, HLA-DQA1, HLA-DRB5, HLF, HMGCS2, HMOX1, HNRNPF, HOOK1, HOXA1, HOXA10, HOXA7, HOXB4, HOXC10, HPCAL4, HPS5, HR, HRC, HS3ST2, HSBP1, HSD17B2, HSF5, HSPA12B, HSPA2, HTR7, ICOS, IDH3B, IFI27, IFNG, IFT46, IGFBPL1, IKBKE, IKZF2, IKZF3, IKZF4, IL17D, IL17RE, IL17REL, IL22, IL22RA2, IL2RB, IL34, IL36RN, IL4R, INA, INHBB, INO80, INPP5A, IPPK, IQCE, IRAG1, IRF4, IRX1, IRX6, ISM1, ISOC2, ITGA3, ITGAX, ITGB3, IYD, JAK3, JPH2, JTB, ANOS1, KAT5, KBTBD3, KCNA7, KCNAB3, KCNC1, KCNH3, KCNH7, KCNJ10, KCNJ5, KCNK12, KCNMA1, KCNMB4, KCNQ5, KCNS2, KCNS3, KCNU1, KCP, KDM4A, KERA, KIAA0040, KIF1C, KIF5C, KIF9 (PMID 27901495)
- KIRREL2, KLC2, KLC4, KLF10, KLHL41, KLRK1, KPNB1, KRT33B, KRT37, KRT38, KRT4, KRT40, KRT5, KRT6A, KRT74, KRT79, KRT84, KRTAP10-1, KRTAP10-4, KRTAP10-7, KRTAP1-3, KRTAP2-2, KRTAP4-12, KRTAP4-3, KSR1, KTI12, KY, KYAT3, LAIR2, LALBA, LAMA4, LAMP3, LBP, LCA5, LCE1C, LCE1E, LCE2A, LCE3E, LCE5A, LCN10, LEMD2, LENG8, LETMD1, LGI1, LGI2, LHFPL4, LHX5, LHX6, LIF, LINC01465, LINC01587, LINC01600, LINC02860, LIPA, LIX1, SOFU1, LMO1, LMX1A, LPAR1, LPCAT2, LPXN, LRIT3, LRP1, LRRC14, LRRC4, LRRC45, LRRC4B, LRRC61, LRRC66, LSM5, LSP1, LY86, LYPD2, LYPD5, LYPD6, LYPD6B, LYZL4, LZTS2, MACO1, MAEA, MAFG, MAGI1, MAGIX, MAL2, MAMSTR, MAOB, MAP3K7CL, MAP3K9, MAPK8IP3, MAPKAPK5, MARCHF10, MATCAP2, MATN4, MAZ, MCTP2, MDM4, MECOM, MED29, MEDAG, MEF2D, MEGF10, MFAP5, MIF, MINDY1, MLLT11, MMAB, MME, MMP13, MMP15, MMP2, MMP3, MN1, MPPED1, MRGPRX3, MRM1, MRM3, MRPL21, MRPS18B, MS4A14, MSL3, MSS51, MT2A, MTCL2, MTCL3, MTF1, MTG1, MUC15, MUCL1, MUCL3, MVB12A, MXD3, MYB, MYCBPAP, MYCL, MYL10, MYL4, MYLK4, MYO18A, MYO1D, MYO9B, MYRF, MYRIP, N4BP1, NADK, NANOS1, NANOS2, NAT14, ASPNAT, NCAM1, NCBP3 (PMID 27901495)
- NCK1, NUCLEOLIN, NDUFAF3, NECTIN4, NEK7, NELL2, NEURL4, NEUROG2, NEUROG3, NGB, NHLH1, NHLH2, NKD1, NKX2-1, NLK, NLRP12, NMT2, NOC2L, NOS1AP, NPAS3, NPNT, NQO2, NR6A1, NRN1, NRP2, NSMF, NT5C, NTRK2, NUPR2, NYAP1, OAZ1, OAZ3, ODAD2, ODF4, OGDHL, OOSP2, OPHN1, OPN4, OPRD1, OPRM1, OPTC, OR2H1, OSBPL5, OSCP1, OSER1, OVOL2, P2RY2, PACRG, PACS2, PAF1, PAK2, PAK3, PALM2AKAP2, PAMR1, PAPPA2, PAQR8, PARP16, PARVG, PATE2, PBX2, PCDH15, PCDH7, PCDHB14, PCDHB5, PCDHGB5, PCID2, PDE1B, PDE2A, PDE4D, PDE6D, PDF, PDGFA, PDLIM1, PDPK1, PDPR, PDXK, PEBP1, PFDN5, PGAP6, PGK2, PGS1, PHACTR2, PHACTR3, PHACTR4, PHF20, PHLDA2, PHOSPHO1, PHYHIPL, PI3, PIAS1, PIK3CD, PKD1L1, PKHD1L1, PKNOX2, PLA2G2F, PLA2G5, PLAAT2, PLAAT5, PLCD3, PLCH1, PLCXD3, PLEKHA4, PLEKHF1, PLEKHG4, PLG, PLIN1, PLLP, PLP1, PLPPR5, PMEPA1, PML, PMM2, PNKP, PNPLA1, PNRC2, PODXL, POLR1B, POLR2A, POLR2L, POLRMT, POP7, POU3F1, POU3F4, PPEF2, PPFIA1, PPFIA3, PPHLN1, PPP1R10, PPP1R11, PPP1R18, PPP1R2, PPP1R3A, PPP1R3C, NPY4R, PRB4, PRDM1, PRDM13, PRICKLE2, PRICKLE3, PRKCG, PRMT1, PROM2, PRPF38B, PRR12, PRR34, PSAPL1, PSD, PSD4, PSENEN, PSG11 (PMID 27901495)
- PSG2, PSG3, PSG4, PSG5, PSG8, PSMD2, PTDSS2, PTGER1, PTGIS, PTGS2, PTH2, PTPN18, PTPN22, PTPRF, CAVIN1, PXDN, PXK, PYCR1, QPRT, QRICH1, R3HDML, RAB18, RAB37, RAC2, RAG1, RAN, RANGAP1, RARRES2, RASGEF1B, RASGRF1, RASL10A, RAX, RBBP5, RBM15, RBM28, RBM47, RBP1, RBP3, RBP4, RBPJ, RCAN3, RDH10, RDH16, RDH5, RECQL5, REG4, RELL1, RETN, RFPL4B, RGMA, RGPD8, RGS2, RGS4, RGS5, RGS9BP, RGSL1, RHBG, RHEBL1, RHOBTB3, RHOD, RIF1, RIMS2, RIOK2, RNASE13, RNF113B, RNF150, RNF182, RNF222, RNPEP, ROR1, ROS1, RPL37, RPN1, RPP25, RPRML, RPUSD1, RRH, RSL1D1, RSPO1, RSPO4, RTBDN, RTL8A, RTN4, RUFY1, RUNX2, RXFP1, RXRA, S100A3, S100A9, S1PR3, SAMD9L, SAXO2, SCAI, SCAMP3, SCEL, SCN11A, SCN2B, SCN3B, SCRT1, SDR16C5, SEC14L4, SECTM1, SEL1L2, SELE, SELL, SELP, SEMA6C, SEMA6D, SENP1, SEPTIN4, SERPINA10, SERPINA4, SERPINB7, SERPINE1, SESN2, SEZ6, SF3B2, SFRP2, SFRP5, SRSF3, SFTA2, SFTPA1, SGCA, SGK2, SH2D1B, SH2D4A, SH3BGRL2, SH3BP1, SH3KBP1, SH3PXD2A, SH3TC2, SHD, SHISA2, SHMT2, SIAH3, SIL1, SIM1, SIPA1L3, SIRPA, SIRT3, SIX1, SKA2, SKA3, SKIDA1, SLAMF1, SLAMF7, SLAMF9, SLC14A2, SLC16A3, SLC22A13 (PMID 27901495)

Compound: Benzo(a)pyrene (MeSH D001564)
